MNXR114720: dTDP-3'-O-methyl-beta-L-rhamnose:calicheamicin-PsAg 3'-O-methyl-beta-L-rhamnosyltransferase

Reaction: dTDP (MNXM152) + Calicheamicin alpha3(I) (MNXM164658) + 3 H(+) (MNXM1) = Calicheamicin PsAg (MNXM163768) + dTDP-3-O-methyl-beta-L-rhamnose (MNXM163797)
Mass and charge balanced.
Compounds:
- dTDP (MNXM152; chebi:58369), C10H13N2O11P2, charge -3, SMILES CC1=CN([C@H]2C[C@H](O)[C@@H](COP(=O)([O-])OP(=O)([O-])[O-])O2)C(=O)NC1=O
- Calicheamicin alpha3(I) (MNXM164658; keggC:C21342), C47H59IN2O19S4, charge 0, SMILES COC(=O)NC1=C2/C(=C\CSSSC)[C@](O)(C#C/C=C\C#C[C@@H]2O[C@@H]2O[C@H](C)[C@@H](NO[C@H]3C[C@H](O)[C@H](SC(=O)C4=C(C)C(I)=C(O[C@@H]5O[C@@H](C)[C@H](O)[C@@H](OC)[C@H]5O)C(OC)=C4OC)[C@@H](C)O3)[C@H](O)[C@H]2O)CC1=O
- H(+) (MNXM1; mnx:PROTON), H, charge 1, SMILES [H+]
- Calicheamicin PsAg (MNXM163768; keggC:C21340), C40H47IN2O15S4, charge 0, SMILES COC(=O)NC1=C2/C(=C\CSSSC)[C@](O)(C#C/C=C\C#C[C@@H]2O[C@@H]2O[C@H](C)[C@@H](NO[C@H]3C[C@H](O)[C@H](SC(=O)C4=C(C)C(I)=C(O)C(OC)=C4OC)[C@@H](C)O3)[C@H](O)[C@H]2O)CC1=O
- dTDP-3-O-methyl-beta-L-rhamnose (MNXM163797; keggC:C21350), C17H28N2O15P2, charge 0, SMILES CO[C@@H]1[C@@H](O)[C@H](C)O[C@H](OP(=O)(O)OP(=O)(O)OC[C@H]2O[C@@H](N3C=C(C)C(=O)NC3=O)C[C@@H]2O)[C@@H]1O
EC numbers: 2.4.1.-

The same reaction in each source database:
- KEGG R11423 (dTDP-3'-O-methyl-beta-L-rhamnose:calicheamicin-PsAg 3'-O-methyl-beta-L-rhamnosyltransferase): dTDP-3-O-methyl-beta-L-rhamnose + Calicheamicin PsAg <=> dTDP + Calicheamicin alpha3(I)
